Variant: SRRM2 mutation
KEGG variant 23524v1, Homo sapiens
Type: Loss of function
Gene: SRRM2  serine/arginine repetitive matrix protein 2

## Variations
- mutations; OmimVar: 606032

## Networks
- Spliceosome (nt06547)

## Diseases
- Autosomal dominant intellectual developmental disorder (H00773)

## References
- Cuinat S et al. Loss-of-function variants in SRRM2 cause a neurodevelopmental disorder. Genet Med 24:1774-1780 (2022) doi:10.1016/j.gim.2022.04.011
